# T-complex protein 1 subunit beta
KEGG ortholog K09494
Symbol: CCT2

Functional classification:
KEGG Orthology (KO) > Brite Hierarchies > Protein families: genetic information processing > Chaperones and folding catalysts
KEGG Orthology (KO) > Brite Hierarchies > Protein families: signaling and cellular processes > Cilium and associated proteins
KEGG Orthology (KO) > Brite Hierarchies > Protein families: signaling and cellular processes > Exosome
Chaperones and folding catalysts > Heat shock proteins > HSP60 / Chaperonin
Cilium and associated proteins > Primary cilia and associated proteins > BBS-CCT complex
Exosome > Exosomal proteins > Exosomal proteins of haemopoietic cells  (B-cell, T-cell, DC-cell, reticulocyte, and mast cell)
Exosome > Exosomal proteins > Exosomal proteins of colorectal cancer cells
Exosome > Exosomal proteins > Exosomal proteins of bladder cancer cells

Genes in model organisms:
Homo sapiens (human): CCT2
Mus musculus (house mouse): Cct2
Drosophila melanogaster (fruit fly): CCT2
Caenorhabditis elegans (nematode): cct-2
Saccharomyces cerevisiae (budding yeast): CCT2
Arabidopsis thaliana (thale cress): AT5G20890
Rattus norvegicus (rat): Cct2
Danio rerio (zebrafish): cct2
Schizosaccharomyces pombe (fission yeast): cct2
Oryza sativa japonica (Japanese rice): 4333462, 4339570

References:
Seo S et al. BBS6, BBS10, and BBS12 form a complex with CCT/TRiC family chaperonins and mediate BBSome assembly. Proc Natl Acad Sci U S A 107:1488-93 (2010) doi:10.1073/pnas.0910268107
